Pathway figure: Aerobic glycolysis in photoreceptor functions
Paper: Aerobic Glycolysis in the Retina: Functional Roles of Pyruvate Kinase Isoforms. Raju V. S. Rajala. Front Cell Dev Biol. 2020;8:266. PMC7203425, F1
Candidate Mus musculus genes, from OCR of the figure and alias matching: Rpe, Rdh8, Os, oh

Caption: Aerobic glycolysis in photoreceptor functions. Photoreceptors are post-mitotic cells, interdigitated with retinal pigment epithelium (RPE). Glucose enters the RPE through choroidal circulation. Bruch’s membrane (BM) separates the RPE and choroid. Glucose from the RPE is transported to a photoreceptor through glucose transporter 1 (Glut1). In photoreceptor cells, the majority of glucose is redirected to anabolic processes. Every day by the onset of light, 10% of photoreceptor tips are phagocytosed by the RPE, and some of the digested lipids are recycled back to photoreceptor cells. A high rate of membrane synthesis takes place in photoreceptor cells. The redirected glucose is utilized for the anabolic processes, which include lipid synthesis, RNA/DNA synthesis, and protein synthesis. The NADPH generated through the pentose phosphate pathway (PPP) is used for lipid synthesis and reduction of all-trans-retinal to all-trans-retinol by the retinol dehydrogenase 8 (RDH8). NADPH is also needed for antioxidant metabolism. Photoreceptor cells express predominantly PKM2, while PKM1 is a minor protein. Pyruvate formed during glycolysis will be converted to lactate by lactate dehydrogenase (LDH). Lactate is transported to RPE through lactate transporters (monocarboxylate transporter), where it converts to pyruvate through LDH to fuel mitochondria. Glucose-mediated oxidative phosphorylation is minimal. PKM2 favors aerobic glycolysis and has a lower affinity for PEP, which results in the accumulation of PEP in the outer segments, which triggers the PPP. BM, Bruch’s membrane; RPE, retinal pigment epithelium; OS, outer segment; IS, inner segment; RDH8, retinal dehydrogenase 8; PEP, phosphoenolpyruvate; LDH, lactate dehydrogenase; PKM1, M1 isoform of pyruvate kinase; PKM2, M2 isoform of pyruvate kinase; Glut1, glucose transporter 1; MCT, monocarboxylate transporter.
